RCOR1 (REST corepressor 1)
Homo sapiens, CollecTRI2

Regulator class: DNA-binding transcription factor
Content: signed links from curated resources and from text mining of abstracts (ExTRI2); counts in brackets are statements of an increase or a decrease

Activated targets (5):
- MMP3 (matrix metallopeptidase 3): ExTRI2; PMID 35069829
- TAT (tyrosine aminotransferase): ExTRI2; PMID 21876670
- ADAMTS5 (ADAM metallopeptidase with thrombospondin type 1 motif 5): ExTRI2 (2 up, 0 down); PMID 37442513
- MMP13 (matrix metallopeptidase 13): ExTRI2 (2 up, 0 down); PMID 37442513
- MMP9 (matrix metallopeptidase 9): ExTRI2; PMID 35069829

Repressed targets (38):
- ABCC1 (ATP binding cassette subfamily C member 1 (ABCC1 blood group)): ExTRI2 (1 up, 1 down); PMID 35205642
- ABCC10 (ATP binding cassette subfamily C member 10): ExTRI2; PMID 35205642
- ACAN (aggrecan): ExTRI2; PMID 20973059
- AKT1 (AKT serine/threonine kinase 1): ExTRI2 (1 up, 2 down); PMID 37978036, 36566195
- ARNT (aryl hydrocarbon receptor nuclear translocator): ExTRI2; PMID 27773593
- BAX (BCL2 associated X, apoptosis regulator): ExTRI2; PMID 37978036
- BCL2 (BCL2 apoptosis regulator): ExTRI2; PMID 37978036
- BDNF (brain derived neurotrophic factor): ExTRI2, Pavlidis2021 (0 up, 2 down); PMID 18075316
- CASP3 (caspase 3): ExTRI2; PMID 37978036
- CD4 (CD4 molecule): ExTRI2; PMID 27149204
- CDH1 (cadherin 1): ExTRI2 (0 up, 2 down); PMID 31607270, 32882276
- CDKN1A (cyclin dependent kinase inhibitor 1A): ExTRI2; PMID 28912501
- CDKN2B (cyclin dependent kinase inhibitor 2B): ExTRI2; PMID 18625718, 22560925
- DCX (doublecortin): ExTRI2; PMID 24794437
- EDN1 (endothelin 1): ExTRI2 (1 up, 1 down); PMID 37978036
- EGFR (epidermal growth factor receptor): ExTRI2 (0 up, 2 down); PMID 28947780
- EPCAM (epithelial cell adhesion molecule): ExTRI2; PMID 25893293
- EZH2 (enhancer of zeste 2 polycomb repressive complex 2 subunit): ExTRI2; PMID 27773593
- GATA2 (GATA binding protein 2): ExTRI2; PMID 26119982
- GFI1B (growth factor independent 1B transcriptional repressor): ExTRI2; PMID 19522008
- GGH (gamma-glutamyl hydrolase): ExTRI2; PMID 17392792
- GSK3B (glycogen synthase kinase 3 beta): ExTRI2 (1 up, 1 down); PMID 37978036
- HES1 (hes family bHLH transcription factor 1): ExTRI2 (1 up, 3 down); PMID 27112428, 37442513
- HOXA9 (homeobox A9): ExTRI2; PMID 26119982
- HSPA4 (heat shock protein family A (Hsp70) member 4): ExTRI2 (0 up, 2 down); PMID 18657505
- IFNG (interferon gamma): ExTRI2; PMID 31917688
- IL2 (interleukin 2): ExTRI2; PMID 31917688
- LINC00111 (long independently transcribed non-coding RNA 111): ExTRI2; PMID 35687133
- MEIS1 (Meis homeobox 1): ExTRI2; PMID 23308270, 26119982
- MYC (MYC proto-oncogene, bHLH transcription factor): ExTRI2; PMID 19522008
- NDRG1 (N-myc downstream regulated 1): ExTRI2 (0 up, 2 down); PMID 35687133
- NEUROG2 (neurogenin 2): ExTRI2 (1 up, 1 down); PMID 31273540, 27112428
- NKD2 (NKD inhibitor of Wnt signaling pathway 2): ExTRI2; PMID 27246976
- PTEN (phosphatase and tensin homolog): ExTRI2 (0 up, 2 down); PMID 32378450
- SCN2A (sodium voltage-gated channel alpha subunit 2): ExTRI2, SIGNOR (0 up, 3 down); PMID 10449787, 14561745
- SLC8A1 (solute carrier family 8 member A1): ExTRI2; PMID 23069678
- SYN1 (synapsin I): ExTRI2; PMID 27685921
- TRIM37 (tripartite motif containing 37): ExTRI2; PMID 32882276

Targets with no sign in the literature, given a negative sign by the database's default rules (12):
- CHRM4 (cholinergic receptor muscarinic 4): ExTRI2; PMID 22371606
- CHRNB2 (cholinergic receptor nicotinic beta 2 subunit): ExTRI2; PMID 22371606
- ERG (ETS transcription factor ERG): ExTRI2; PMID 29765516
- GRIA2 (glutamate ionotropic receptor AMPA type subunit 2): ExTRI2; PMID 22371606
- GRIN1 (glutamate ionotropic receptor NMDA type subunit 1): ExTRI2; PMID 22371606
- KDM1A (lysine demethylase 1A): ExTRI2; PMID 24843136
- KLF2 (KLF transcription factor 2): ExTRI2; PMID 27246976
- MPZL3 (myelin protein zero like 3): ExTRI2; PMID 26609959
- NEFH (neurofilament heavy chain): ExTRI2; PMID 22371606
- PGBD5 (piggyBac transposable element derived 5): ExTRI2; PMID 24180413
- SYT6 (synaptotagmin 6): ExTRI2; PMID 22371606
- TRPV1 (transient receptor potential cation channel subfamily V member 1): ExTRI2; PMID 22371606
